Curated chemical-gene interactions, Comparative Toxicogenomics Database
Organism: Homo sapiens

The compound results in decreased phosphorylation of protein:
- AKT1, IGF1R, MAPK1, MAPK3 (PMID 26394120)

The compound results in decreased expression of protein:
- ABCB1, ABCC2 (PMID 26394120)

Compound: BMS 536924 (MeSH C504983)
